Deoxyribonuclease-1 (gene DNASE1, UniProt P24855, HMDBP00455, locus 16p13.3); also called DNase I, Deoxyribonuclease I, Dornase alfa

Organism: Homo sapiens
EC: 3.1.21.1
Location: Secreted; Nucleus envelope
General function: Involved in deoxyribonuclease activity
Specific function: Among other functions, seems to be involved in cell death by apoptosis. Binds specifically to G-actin and blocks actin polymerization
Domains: Exo_endo_phos (PF03372)

Associated metabolites:
Calcium; Magnesium; D-Mannose (PMID 10592235)

Gene Ontology:
Function: deoxyribonuclease activity; nuclease activity; hydrolase activity, acting on ester bonds; catalytic activity; hydrolase activity
Process: metabolic process; dna metabolic process; cellular macromolecule metabolic process; macromolecule metabolic process; dna catabolic process

References:
PMID 15489334, PMID 15616553, PMID 2251263, PMID 7762978, PMID 11241278, PMID 3263467, PMID 2277032, PMID 7625762, PMID 7867802, PMID 9420147, PMID 10381379